MNXR200578: reaction in the MetaNetX namespace

Reaction: L-threonine + a tRNALys = an L-threonyl-[tRNALys] + H2O
Not balanced or not checked.
EC numbers: 3.1.1

The same reaction in each source database:
- MetaCyc RXN0-7429: an L-threonyl-[tRNALys] + H2O => a tRNALys + L-threonine + H+
